(2S)-2,4-dihydroxy-3-oxobutanoate (cpd35723) in ModelSEED biochemistry

formula C4H5O5, charge -1, mass 133.08; SMILES O=C([O-])[C@@H](O)C(=O)CO; InChIKey SCSGVVIUUUPOOJ-VKHMYHEASA-M

Synonyms: 3-dehydro-D-threonate; 3-dehydro-L-erythronate

MetaCyc CPD-19884; ChEBI 136670

Formed in:
- (3S)-3,4-dihydroxy-2-oxobutanoate <=> (2S)-2,4-dihydroxy-3-oxobutanoate (rxn47649)
Consumed in:
- ATP + (2S)-2,4-dihydroxy-3-oxobutanoate <=> ADP + H+ + (2S)-2-hydroxy-3-oxo-4-(phosphonatooxy)butanoate (rxn46865)